Organism: Homo sapiens

Components:
SNRNP200 (U5 small nuclear ribonucleoprotein 200 kDa helicase, UniProt O75643)
SNRPB (Small nuclear ribonucleoprotein-associated proteins B and B', UniProt P14678)
SNRPE (Small nuclear ribonucleoprotein E, UniProt P62304)
SNRPF (Small nuclear ribonucleoprotein F, UniProt P62306)
SNRPG (Small nuclear ribonucleoprotein G, UniProt P62308)
SNRPD1 (Small nuclear ribonucleoprotein Sm D1, UniProt P62314)
SNRPD2 (Small nuclear ribonucleoprotein Sm D2, UniProt P62316)
SNRPD3 (Small nuclear ribonucleoprotein Sm D3, UniProt P62318)
EFTUD2 (116 kDa U5 small nuclear ribonucleoprotein component, UniProt Q15029)
PRPF8 (Pre-mRNA-processing-splicing factor 8, UniProt Q6P2Q9)
AAR2 (Protein AAR2 homolog, UniProt Q9Y312)
RNA URS000075BAAE_9606

EC: 3.6.4.13
Rhea reactions: RHEA:13065
PDB structures: 7PJH
Evidence: biological system reconstruction evidence based on inference from background scientific knowledge used in manual assertion (ECO:0005547)
References: PMID 28515276, PMID 36322420

Complex: U5 small nuclear ribonucleoprotein complex, AAR2 variant
Complex Portal accession: CPX-26552
Also called: AAR2-U5 snRNP variant complex

A form of the U5 snRNP (CPX-26421), that is mainly found in the cytoplasm. The spliceosome is a highly dynamic structure, assembled by sequential binding and release of the small nuclear RNAs and protein factors which removes intronic sequence from pre-mRNA. AAR2 may play a role in preventing the premature association of the U4/U6 di-snRNP complex (CPX-26418) with pre-U5 snRNP components, and AAR2 is thought to be exclusively associated with U5 snRNPs (this complex) but not with the U4/U6.U5 tri-snRNP (CPX-2391). In man, AAR2 is thought to play a role in the spliceosomal assembly process beyond that of a placeholder to prevent premature assembly of SNRNP200 as in yeast complex (CPX-29, CPX-30); AAR2's ability to impede transition to the next stage of U5 snRNP formation may in turn impede gene expression.

Properties: It is thought that AAR2 locks PRPF8's RNase H-like domain in a conformation which is only compatible with the first transesterification step of the splicing reaction, thereby blocking a conformational switch to the Magnesium-ion-coordinated step 2-like conformation that is likely during U5 snRNP biogenesis.

Gene Ontology: negative regulation of mRNA splicing, via spliceosome (GO:0048025); U5 snRNP (GO:0005682); spliceosomal snRNP assembly (GO:0000387)